Organism: Homo sapiens
Category: Metabolite Pathway / Drug Action

Summary:
Verapamil is a phenylalkylamine calcium channel blocker (CCB) or antagonist. There are at least five different types of calcium channels in Homo sapiens: L-, N-, P/Q-, R- and T-type. CCBs target L-type calcium channels, the major channel in muscle cells that mediates contraction. Verapamil, an organic cation, is thought to primarily block L-type calcium channels in their open state by interfering with the binding of calcium ions to the extracellular opening of the channel. It is one of only two clinically used CCBs that are cardioselective. Verapamil and diltiazem and, the other cardioselective CCB, shows greater activity against cardiac calcium channels than those of the peripheral vasculature. Other CCBs, such as nifedipine and amlodipine, have little to no effect on cardiac cells (cardiac myocytes and cells of the SA and AV nodes). Due to its cardioselective properties, verapamil may be used to treat arrhythmias (e.g. atrial fibrillation) as well as hypertension. The first part of this pathway depicts the pharmacological action of verapamil on cardiac myocytes and peripheral arterioles and coronary arteries. Verapamil decreases cardiac myocyte contractility by inhibiting the influx of calcium ions. Calcium ions entering the cell through L-type calcium channels bind to calmodulin. Calcium-bound calmodulin then binds to and activates myosin light chain kinase (MLCK). Activated MLCK catalyzes the phosphorylation of the regulatory light chain subunit of myosin, a key step in muscle contraction. Signal amplification is achieved by calcium-induced calcium release from the sarcoplasmic reticulum through ryanodine receptors. Inhibition of the initial influx of calcium decreases the contractile activity of cardiac myocytes and results in an overall decreased force of contraction by the heart. Verapamil affects smooth muscle contraction and subsequent vasoconstriction in peripheral arterioles and coronary arteries by the same mechanism. Decreased cardiac contractility and vasodilation lower blood pressure. The second part of this pathway illustrates the effect of calcium channel antagonism on the cardiac action potentials. Contractile activity of cardiac myocytes is elicited via action potentials mediated by a number of ion channel proteins. During rest, or diastole, cells maintain a negative membrane potential; i.e. the inside of the cell is negatively charged relative to the cellsŠ—È extracellular environment. Membrane ion pumps, such as the sodium-potassium ATPase and sodium-calcium exchanger (NCX), maintain low intracellular sodium (5 mM) and calcium (100 nM) concentrations and high intracellular potassium (140 mM) concentrations. Conversely, extracellular concentrations of sodium (140 mM) and calcium (1.8 mM) are relatively high and extracellular potassium concentrations are low (5 mM). At rest, the cardiac cell membrane is impermeable to sodium and calcium ions, but is permeable to potassium ions via inward rectifier potassium channels (I-K1), which allow an outward flow of potassium ions down their concentration gradient. The positive outflow of potassium ions aids in maintaining the negative intracellular electric potential. When cells reach a critical threshold potential, voltage-gated sodium channels (I-Na) open and the rapid influx of positive sodium ions into the cell occurs as the ions travel down their electrochemical gradient. This is known as the rapid depolarization or upstroke phase of the cardiac action potential. Sodium channels then close and rapidly activated potassium channels such as the voltage-gated transient outward delayed rectifying potassium channel (I-Kto) and the voltage-gated ultra rapid delayed rectifying potassium channel (I-Kur) open. These events make up the early repolarization phase during which potassium ions flow out of the cell and sodium ions are continually pumped out. During the next phase, known as the plateau phase, calcium L-type channels (I-CaL) open and the resulting influx of calcium ions roughly balances the outward flow of potassium channels. During the final repolarization phase, the voltage-gated rapid (I-Kr) and slow (I-Ks) delayed rectifying potassium channels open increasing the outflow of potassium ions and repolarizing the cell. The extra sodium and calcium ions that entered the cell during the action potential are extruded via sodium-potassium ATPases and NCX and intra- and extracellular ion concentrations are restored. In specialized pacemaker cells, gradual depolarization to threshold occurs via funny channels (I-f). Blocking L-type calcium channels decreases conduction and increases the refractory period. VerapamilŠ—Ès effects on pacemaker cells enable its use as a rate-controlling agent in atrial fibrillation.

Reactions and transport:
1. Transport: 3 Sodium [Extracellular Space] + Calcium [Cytosol] => Calcium [Extracellular Space] + 3 Sodium [Cytosol]; transporter: Sodium/calcium exchanger 1 (SLC8A1)
2. Transport: Potassium [Cytosol] => Potassium [Extracellular Space]; transporter: Potassium channel subfamily K member 1 (KCNK1), ATP-sensitive inward rectifier potassium channel (IKATP) (KCNJ8, ABCC8, KCNJ11, ABCC9), Voltage-gated rapid delayed rectifying potassium channel (IKr) (KCNE2, KCNH2, ALG10B), Inward rectifier potassium channel (IK1) (KCNJ2, KCNJ4), Voltage-gated slow delayed rectifying potassium channel (IK5) (KCNQ1, KCNE1), Voltage-gated ultra rapid delayed rectifying potassium channel (DLG1, KCNA5), Voltage-gated rapidly activating transient outward delayed rectifying potassium channel (IKto) (KCNIP2, KCND3), Acetylcholine-activated potassium channel (IKACh) (KCNJ5, KCNJ3)
3. Transport: Sodium [Extracellular Space] + Potassium [Cytosol] => Sodium [Cytosol] + Potassium [Extracellular Space]; transporter: Potassium/sodium hyperpolarization-activated cyclic nucleotide-gated channel 4 (HCN4)
4. Transport: 3 Sodium [Cytosol] + 2 Potassium [Extracellular Space] => 3 Sodium [Extracellular Space] + 2 Potassium [Cytosol]; transporter: Sodium/potassium ATPase (ATP1B2, ATP1A1, ATP1B1, FXYD2, ATP1A4, ATP1A2, ATP1B3, ATP1A3)
5. Transport: Sodium [Extracellular Space] => Sodium [Cytosol]; transporter: Voltage-gated sodium channel (INa) (SCN5A, SNTB1, SNTB2, SNTA1)
6. Transport: Verapamil => Verapamil [Cell Membrane]
7. Transport: Calcium [Extracellular Space] => Calcium [Cytosol]; transporter: Voltage-gated T-type calcium channel (ICaT) (CACNA1G, CACNA1H), Voltage-depenent L-type calcium channel (CACNA2D2, CACNB1, CACNA1C)
8. Transport: Calcium [Cytosol] => Calcium [sarcoplasmic reticulum]; transporter: Ryanodine receptor 2 (RYR2)
9. Adenosine triphosphate [Cardiomyocyte, Cytosol] + Water [Cardiomyocyte, Cytosol] + Calcium [Cardiomyocyte, Cytosol] => Adenosine diphosphate [Cardiomyocyte, Cytosol] + Phosphate [Cardiomyocyte, Cytosol] + Calcium [Cardiomyocyte, sarcoplasmic reticulum]; catalyst: Sarcoplasmic/endoplasmic reticulum calcium ATPase 2 (ATP2A2) in sarcoplasmic reticulum; EC 3.6.3.8
10. Troponin + Calcium => Calcium_Troponin; in Cytoplasm

Regulation:
Inhibition (-): Verapamil [Extracellular Space]; Verapamil inhibition of Voltage-dependent L-type calcium channel; Voltage-depenent L-type calcium channel (CACNA2D2, CACNA1C, CACNB1) [Cell Membrane]
Activation (+): cAMP-dependent protein kinase catalytic subunit alpha (PRKACA) [Cytosol]; cAMP-dependent protein kinase type I-alpha regulatory subunit (PRKAR1A) [Cytosol]; G-protein signalling cascade; Beta-1 adrenergic receptor (ADRB1) [Cell Membrane]
Activation (+): cAMP-dependent protein kinase catalytic subunit alpha (PRKACA) [Cytosol]; cAMP-dependent protein kinase catalytic subunit alpha activates Voltage-depenent L-type calcium channel; Voltage-depenent L-type calcium channel (CACNA2D2, CACNA1C, CACNB1) [Cell Membrane]
Activation (+): cAMP-dependent protein kinase catalytic subunit alpha (PRKACA) [Cytosol]; cAMP-dependent protein kinase catalytic subunit alpha activates Ryanodine receptor 2; Ryanodine receptor 2 (RYR2) [sarcoplasmic reticulum]
Activation (+): Calcium [Cytosol]; Calcium activates Ryanodine receptor 2; Ryanodine receptor 2 (RYR2) [sarcoplasmic reticulum]
Activation (+): G-protein signalling cascade; Muscarinic acetylcholine receptor M2 (CHRM2) [Cell Membrane]; Acetylcholine-activated potassium channel (IKACh) (KCNJ5, KCNJ3)
Inhibition (-): Cardiac phospholamban inhibits Sarcoplasmic/endoplasmic reticulum calcium ATPase 2; Sarcoplasmic/endoplasmic reticulum calcium ATPase 2 (ATP2A2); Cardiac phospholamban (PLN) [sarcoplasmic reticulum]
[Calcium:Troponin] activates (+) Tropomyosin (TPM1, TPM2)

Linked pathways:
Muscle Contraction via Tropomyosin; Verapamil inhibition of Voltage-dependent L-type calcium channel; G-protein signalling cascade; Cardiac phospholamban inhibits Sarcoplasmic/endoplasmic reticulum calcium ATPase 2; cAMP-dependent protein kinase catalytic subunit alpha activates Voltage-depenent L-type calcium channel; cAMP-dependent protein kinase catalytic subunit alpha activates Ryanodine receptor 2; Calcium activates Ryanodine receptor 2

Proteins:
Sodium/potassium-transporting ATPase subunit alpha-3 (ATP1A3, P13637); Ryanodine receptor 2 (RYR2, Q92736); ATP-binding cassette sub-family C member 8 (ABCC8, Q09428); Sodium channel protein type 5 subunit alpha (SCN5A, Q14524); ATPase, (Na+)/K+ transporting, beta 4 polypeptide (B7ZKV8); Sodium/potassium-transporting ATPase subunit gamma (FXYD2, P54710); Beta-1-syntrophin (SNTB1, Q13884); Troponin; ATP-binding cassette sub-family C member 9 (ABCC9, O60706); Sodium/potassium-transporting ATPase subunit beta-3 (ATP1B3, P54709); Potassium voltage-gated channel subfamily A member 5 (KCNA5, P22460); Disks large homolog 1 (DLG1, Q12959); Sarcoplasmic/endoplasmic reticulum calcium ATPase 2 (ATP2A2, P16615); Sodium/calcium exchanger 1 (SLC8A1, P32418); Inward rectifier potassium channel 2 (KCNJ2, P63252); Muscarinic acetylcholine receptor M2 (CHRM2, P08172); cAMP-dependent protein kinase catalytic subunit alpha (PRKACA, P17612); Sodium/potassium-transporting ATPase subunit beta-1 (ATP1B1, P05026); Sodium/potassium-transporting ATPase subunit beta-2 (ATP1B2, P14415); Voltage-dependent L-type calcium channel subunit alpha-1C (CACNA1C, Q13936); Potassium voltage-gated channel subfamily H member 2 (KCNH2, Q12809); Beta-2-syntrophin (SNTB2, Q13425); Alpha-1-syntrophin (SNTA1, Q13424); Potassium voltage-gated channel subfamily KQT member 1 (KCNQ1, P51787); Sodium/potassium-transporting ATPase subunit alpha-4 (ATP1A4, Q13733); Cardiac phospholamban (PLN, P26678); Potassium/sodium hyperpolarization-activated cyclic nucleotide-gated channel 4 (HCN4, Q9Y3Q4); Sodium/potassium-transporting ATPase subunit alpha-1 (ATP1A1, P05023); Voltage-dependent calcium channel subunit alpha-2/delta-2 (CACNA2D2, Q9NY47); Voltage-dependent T-type calcium channel subunit alpha-1G (CACNA1G, O43497); ATP-sensitive inward rectifier potassium channel 11 (KCNJ11, Q14654); Voltage-dependent T-type calcium channel subunit alpha-1H (CACNA1H, O95180); Voltage-dependent L-type calcium channel subunit beta-1 (CACNB1, Q02641); Beta-1 adrenergic receptor (ADRB1, P08588); cAMP-dependent protein kinase type I-alpha regulatory subunit (PRKAR1A, P10644); Potassium voltage-gated channel subfamily E member 1 (KCNE1, P15382); Kv channel-interacting protein 2 (KCNIP2, Q9NS61); Potassium voltage-gated channel subfamily E member 2 (KCNE2, Q9Y6J6); G protein-activated inward rectifier potassium channel 1 (KCNJ3, P48549); G protein-activated inward rectifier potassium channel 4 (KCNJ5, P48544); Inward rectifier potassium channel 4 (KCNJ4, P48050); Potassium voltage-gated channel subfamily D member 3 (KCND3, Q9UK17); Potassium channel subfamily K member 1 (KCNK1, O00180); Sodium/potassium-transporting ATPase subunit alpha-2 (ATP1A2, P50993); ATP-sensitive inward rectifier potassium channel 8 (KCNJ8, Q15842); Putative Dol-P-Glc:Glc(2)Man(9)GlcNAc(2)-PP-Dol alpha-1,2-glucosyltransferase (ALG10B, Q5I7T1); Tropomyosin beta chain (TPM2, P07951); Tropomyosin alpha-1 chain (TPM1, P09493)

Metabolites:
Adenosine diphosphate; Adenosine triphosphate; Calcium; Phosphate; Potassium; Sodium; Verapamil; Water

References:
PMID 17139288, PMID 1316612, PMID 8392192, PMID 7959794, PMID 9880589, PMID 10766861, PMID 10762351

Pathway: Verapamil Action Pathway (SMP0000375, PW000390)